algn-3, Protein K09E4.2 (Caenorhabditis elegans)
================================================

Lipid-related gene in the LIPID MAPS Proteome Database (LMP007960). Gene ID 175065. UniProt E5QCI3, E5QCI4.

Synonyms: CELE_K09E4.2
GO function: transferase activity, transferring hexosyl groups (IEA)
GO component: endoplasmic reticulum (IEA); integral component of membrane (IEA)
Domains: Glycosyltransferase, ALG3